Protein: TOB1 (transducer of ERBB2, 1)
Organism: Homo sapiens
Source: PhosphoSitePlus regulatory sites
Protein type: Adaptor/scaffold; Cell cycle regulation
UniProt: P50616

Modified sites with a known effect (5):
- S152 phosphorylation: PASSVSSsPSPPFGH | function: activity, inhibited | process: cell cycle regulation; cell growth, inhibited; cell growth, altered | note: promote mRNA deadenylaion and decay and the ability to suppress proliferation; the antiproliferative activity of TOB1 is inhibited by phosphorylation.; the antiproliferative function of TOB1 is inhibited by phosphorylation. | PMID 12050114; 12151396; 22252318
- S154 phosphorylation: SSVSSSPsPPFGHSA | function: activity, inhibited | process: cell cycle regulation; cell growth, inhibited; cell growth, altered | note: promote mRNA deadenylaion and decay and the ability to suppress proliferation; the antiproliferative activity of TOB1 is inhibited by phosphorylation.; the antiproliferative function of TOB1 is inhibited by phosphorylation. | PMID 12050114; 12151396; 22252318
- S164 phosphorylation: FGHSAAVsPTFMPRS | function: activity, inhibited | process: cell cycle regulation; cell growth, inhibited; cell growth, altered | note: promote mRNA deadenylaion and decay and the ability to suppress proliferation; the antiproliferative activity of TOB1 is inhibited by phosphorylation.; the antiproliferative function of TOB1 is inhibited by phosphorylation. | PMID 12050114; 12151396; 22252318
- T172 phosphorylation: PTFMPRStQPLTFTT | process: carcinogenesis, induced; cell motility, induced; cell growth, induced | PMID 31497236
- S320 phosphorylation: YGGLNEKsFVDGLNF | process: carcinogenesis, induced; cell motility, induced; cell growth, induced | PMID 31497236
